Relations of Homo sapiens SCNN1B in Comparative Toxicogenomics Database, through Pathway Commons
Gene-to-gene relations here were derived automatically, often by joining two papers through a shared chemical. They need not mean that one gene acts on the other.

SCNN1B has its expression controlled by PPARA [PMID 19710929]; TGFB1 [PMID 30165855].
SCNN1B is affected by 17beta-estradiol [PMID 30165855, 31614463]; 5-fluorouracil [PMID 16584549]; 8-(4-chlorophenylthio)-cGMP [PMID 19359370]; Aflatoxin B2 alpha [PMID 30157460]; Arsenic Trioxide [PMID 27829220]; BKM120 [PMID 36139627]; CGP 52608 [PMID 28238834]; Lactic Acid [PMID 30851411]; N(alpha)-methyl-L-tryptophan [PMID 22595364, 31054353]; actinomycin D [PMID 10942727]; aflatoxin B1 [PMID 30157460]; aldosterone [PMID 18665318]; amiloride [PMID 18398334, 18665318, 19359370]; arsenite(3-) [PMID 23974009]; benzo[a]pyrene [PMID 27901495]; benzo[e]pyrene [PMID 30157460]; calcitriol [PMID 26485663]; clothianidin [PMID 31626844]; cortisol [PMID 17715387]; dexamethasone [PMID 10942727, 12682491, 19344079, 34464682]; hydralazine [PMID 17183730]; methapyrilene [PMID 30157460]; nickel atom [PMID 24768652, 25583101]; pirinixic acid [PMID 19710929]; sodium arsenite [PMID 28589171].
SCNN1B is affected by sotorasib [PMID 36139627]; testosterone [PMID 33359661]; trametinib [PMID 36139627]; valproic acid [PMID 17183730].
SCNN1B is in a complex with RORA; SCNN1A [PMID 7499195, 12136275, 14681455, 15821171, 16423824, 21775436 and 1 more]; SCNN1D [PMID 12136275, 14681455, 15821171, 16423824, 21775436, 24043776]; SCNN1G [PMID 7499195, 12136275, 14681455, 15821171, 16423824, 21775436 and 1 more].